Reactions with no subsystem in Escherichia coli O157:H7 str. Sakai
Subsystem of iECs_1301, a genome-scale metabolic model of Escherichia coli O157:H7 str. Sakai. It holds 10 reactions and 9 genes.

reaction | equation | compartment | EC | gene rule | PMID
UAG4Ei: UDP-N-acetylglucosamine 4-epimerase | UDP-N-acetyl-D-glucosamine -> UDP-N-acetyl-D-galactosamine | cytosol | 5.1.3.7, 5.1.3.2 | ECs2847 | -
DKFPS2: 6 deoxy 5 ketofructose 1 phosphate synthase 2 (from fdp) | D-Fructose 1,6-bisphosphate + Methylglyoxal -> 6-deoxy-5-ketofructose 1-phosphate + Glyceraldehyde 3-phosphate | cytosol | 2.2.1.11 | ECs4355 | -
DHACOAH: 2,3-dehydroadipyl-CoA hydratase | 2,3-dehydroadipyl-CoA + H2O -> (3S)-3-Hydroxyadipyl-CoA | cytosol | 4.2.1.17 | ECs4774 or ECs3224 | -
FFSD: Beta-fructofuranosidase | H2O + Sucrose 6-phosphate -> D-Fructose + D-Glucose 6-phosphate | cytosol | 3.2.1.26 | ECs3243 | -
GLCTR3: Glucosyltransferase III (LPS core synthesis) | Glucosyl-galactosyl-glucosyl-inner core oligosaccharide lipid A + UDPglucose -> Glucosyl-glucosyl-galactosyl-glucosyl-inner core oligosaccharide lipid A + H+ + UDP | cytosol | - | ECs4502 | -
URFGTT | 2-Octaprenyl-6-methoxy-1,4-benzoquinone + S-Adenosyl-L-methionine -> 2-Octaprenyl-3-methyl-6-methoxy-1,4-benzoquinone + S-Adenosyl-L-homocysteine + H+ | cytosol | 2.1.1.163, 2.1.1.201 | ECs4763 | -
SBDH: L-sorbosone dehydrogenase | NADP+ + D-Sorbitol 6-phosphate -> H+ + NADPH + Sorbose 1-phosphate | cytosol | - | ECs4941 | -
RAFH: Raffinose hydrolyzing enzyme | H2O + Raffinose C18H32O16 -> D-Fructose + Melibiose | cytosol | 3.2.1.26 | ECs3243 | -
DMALRED: (S)-Malate:(acceptor) oxidoreductase | FAD + L-Malate -> FADH2 + Oxaloacetate | cytosol | 1.1.5.4 | ECs3099 | -
AMMQT8_2: S-adenosylmethione:2-demethylmenaquinone methyltransferase | 2-Demethylmenaquinone 8 + S-Adenosyl-L-methionine -> S-Adenosyl-L-homocysteine + H+ + Menaquinone 8 | cytosol | - | ECs4763 | -

Genes: ECs2847, ECs4355, ECs4774, ECs3224, ECs3243, ECs4502, ECs4763, ECs4941, ECs3099